Kinesin family member 23, regulated by FOXM1, promotes triple negative breast cancer progression via activating Wnt/Beta-catenin pathway
Kinesin family member 23, regulated by FOXM1, promotes triple negative breast cancer progression via activating Wnt/β-catenin pathway. Zhi Li, et al. J Exp Clin Cancer Res. 2022;41:168. PMC9077852, F9

Molecular mechanism of WDR5/FOXM1/KIF23/Wnt/β-catenin axis in the progression in TNBC

Possible Homo sapiens genes, matched automatically to the figure's text: KIF23, WDR5, CTNNB1, FOXM1
